Automatic matches of the figure's words to Homo sapiens gene names (unchecked): CGAS, IRF3, TBK1, IFNG, IL6

Caption: LINE1 and CCF stimulate the SASP gene expression through the cGAS‐STING innate immune pathway. When cells undergo senescence, impaired integrity of the nuclear envelope contributes to the formation of CCF. In another aspect, high levels of LINE1 mRNA were found in senescent cytosolic, which leads to increased amount of LINE1 cDNA through reverse transcription. These two sources of cytosolic DNA bind to and activate cGAS to generate the second messenger 2,3‐cGAMP. cGAMP sequentially binds to and activate STING to recruit TBK1. TBK1 facilitates the phosphorylation of IRF3 and NFkB, which function as important transcriptional factors to promote the SASP gene expression. 2,3‐cGAMP, 2,3‐cyclic GMP‐AMP; AMP, adenosine monophosphate; ATP, adenosine 5′‐triphosphate; CCF, Cytoplasmic chromatin fragment; cGAS, GMP–AMP synthase; GMP, guanosine monophosphate; GTP, guanosine 5′‐triphosphate; IRF3, interferon regulatory transcription factor3; LINE1, Long Interspersed Element 1; NFkB, nuclear factor‐kappa B; STING, stimulator of interferon genes; TBK1, tank‐binding kinase 1. [Colour figure can be viewed at wileyonlinelibrary.com]
Paper: Targeting cellular senescence to combat cancer and ageing. Chen Wang, et al. Mol Oncol. 2022 Sep;16(18):3319-3332. PMC9490146, F3
Pathway figure: Targeting cellular senescence to combat cancer and ageing
